Pathway figure: The diene intermediate 3m provides a pathway to access macrocyclic dihydroxamic acids by RCM exemplified by our synthesis of 16
Paper: Reactions of N-Benzyloxycarbamate Derivatives with Stabilized Carbon Nucleophiles-A New Synthetic Approach to Polyhydroxamic Acids and Other Hydroxamate Containing Mixed Ligand Systems. Yuan Liu, et al. J Org Chem. ;74(2):782-788. PMC2785224, SF5

Caption: The diene intermediate 3m provides a pathway to access macrocyclic dihydroxamic acids by RCM exemplified by our synthesis of 16. When the diene 3m was treated with 5 mol% Grubbs’ II catalyst in refluxing dichloromethane the cyclic product 14 was obtained in 85% yield after purification (). The macrocycle 14 was obtained as a diastereomeric mixture as determined by 1H NMR. The sulfone groups were removed using 6% Na/Hg amalgam. Finally, hydrogenolysis of the benzyl protecting groups with concomitant reduction of the double bond gave the desired dihydroxamic acid 16. Macrocyclic dihydroxamic acids, such as the siderophores bisucaberin and alcaligin, have been shown to bind Fe(III) strongly. Macrocyclic hydroxamic acids have also been shown to be inhibitors of MMPs and TACE.
